Testosterone biosynthesis: steps and enzymes across species

Class: Hormone biosynthesis. Curated in 4 organisms.

Members:
- 17-beta-hydroxysteroid dehydrogenase type 3 (EC 1.1.1.62, 1.1.1.64), 3 proteins: a 17beta-hydroxy steroid + NADP(+) = a 17-oxo steroid + NADPH + H(+); testosterone + NADP(+) = androst-4-ene-3,17-dione + NADPH + H(+); 17beta-estradiol + NADP(+) = estrone + NADPH + H(+); 3beta-hydroxyandrost-5-en-17-one + NADPH + H(+) = androst-5-en-3beta,17beta-diol + NADP(+); 17beta-hydroxy-5alpha-androstan-3-one + NADP(+) = 5alpha-androstan-3,17-dione + NADPH + H(+); androsterone + NADPH + H(+) = 5alpha-androstane-3alpha,17beta-diol + NADP(+); 3beta-hydroxy-5alpha-androstan-17-one + NADPH + H(+) = 5alpha-androstane-3beta,17beta-diol + NADP(+); androst-4-ene-3,11,17-trione + NADPH + H(+) = 17beta-hydroxyandrost-4-ene-3,11-dione + NADP(+); 11beta-hydroxyandrost-4-ene-3,17-dione + NADPH + H(+) = 11beta,17beta-dihydroxyandrost-4-ene-3-one + NADP(+)
- 17-beta-hydroxysteroid dehydrogenase type 3 (EC 1.1.1.64), 1 protein: a 17beta-hydroxy steroid + NADP(+) = a 17-oxo steroid + NADPH + H(+); testosterone + NADP(+) = androst-4-ene-3,17-dione + NADPH + H(+); 3beta-hydroxyandrost-5-en-17-one + NADPH + H(+) = androst-5-en-3beta,17beta-diol + NADP(+); 3beta-hydroxy-5alpha-androstan-17-one + NADPH + H(+) = 5alpha-androstane-3beta,17beta-diol + NADP(+); androst-4-ene-3,11,17-trione + NADPH + H(+) = 17beta-hydroxyandrost-4-ene-3,11-dione + NADP(+); 11beta-hydroxyandrost-4-ene-3,17-dione + NADPH + H(+) = 11beta,17beta-dihydroxyandrost-4-ene-3-one + NADP(+)
